Possible Mus musculus genes, matched automatically to the figure's text: hpc, da, Tha1, Msn

Caption: Drug addiction, obesity, and binge eating disorder (BED) have a significant degree of overlap in the mesolimbic dopamine (DA) pathway. (A) Both natural and drug rewards exert their mechanisms of effect in the ventral tegmental area (VTA) to augment activity of GABAergic and DA neurons. The VTA receives GABAergic input from D1-medium spiny neurons (MSNs), which have iGlu and group I metabotropic glutamate (mGlu) receptors located on the terminal. The VTA also receives Glu inputs from the prefrontal cortex (PFC) and pedunculopontine tegmental nucleus (PPTg) as well as cholinergic input from the pedunculopontine nucleus (PPn) and mesopontine laterodorsal tegmental nucleus (LDTn). (B) MSNs within the nucleus accumbens (NAc) receive DA input from the VTA, Glu input from the PFC, thalamus, amgydala, and hippocampus (HPC), as well as GABA input from the ventral pallidum (VP). MSNs also receive cholinergic modulation via NAc cholinergic interneurons. (C) GABAergic neurons in the VP receive input from both D1- and D2-MSNs, DA input from the VTA, and cholinergic modulation from cholinergic interneurons.
Paper: Shared Behavioral and Neurocircuitry Disruptions in Drug Addiction, Obesity and Binge Eating Disorder: Focus on Group I mGluRs in the Mesolimbic Dopamine Pathway. Samantha E. Yohn, et al. ACS Chem Neurosci. ;10(5):2125-2143. PMC7898461, F1
Pathway figure: Shared Behavioral and Neurocircuitry Disruptions in Drug Addiction, Obesity and Binge Eating Disorder: Focus on Group I mGluRs in the Mesolimbic Dopamine Pathway
